Regulon: Rex regulon
Organism: Streptomyces griseus subsp. griseus NBRC 13350
Source: RegPrecise 3
Regulator type: Transcription factor
Regulation mode: repressor
Size: 41 genes in 9 operons
Method: comparative genomics reconstruction; positions are relative to the first gene's start codon
Biological process: Energy metabolism
Effector: NADH
Regulator family: Rex
Regulator locus tag: SGR_4154
Regulog: Rex - Streptomycetaceae

Regulated operons:
Operon resA-ccdA-resB-resC
  Site: ATGCGAAACTTTTCACAT at -16 (score 3.9)
  resA (SGR_4196): Thiol:disulfide oxidoreductase related to ResA
  ccdA (SGR_4197): Cytochrome c-type biogenesis protein CcdA (DsbD analog)
  resB (SGR_4198): Ccs1/ResB-related putative cytochrome C-type biogenesis protein
  resC (SGR_4199): Cytochrome c-type biogenesis protein CcsA/ResC
Operon rex-hemA-hemC-hemD
  Site: TTGTGCACGCGTTCACAA at -94 (score 6)
  rex (SGR_4154): Redox-sensitive transcriptional regulator Rex
  hemA (SGR_4155): Glutamyl-tRNA reductase (EC 1.2.1.70)
  hemC (SGR_4156): Porphobilinogen deaminase (EC 2.5.1.61)
  hemD (SGR_4157): Uroporphyrinogen-III methyltransferase (EC 2.1.1.107) / Uroporphyrinogen-III synthase (EC 4.2.1.75)
Operon ndh
  Site: TTGTGAAGGGGCTCACGA at -52 (score 5.4)
  ndh (SGR_4443): NADH dehydrogenase (EC 1.6.99.3)
Operon whiE
  Site: TCGTGAAAGCGTTCACAT at -60 (score 5.5)
  whiE (SGR_2274): WhiB-family transcriptional regulator involved in differentiation and sporulation
Operon atpI-atpB-atpE-atpF-atpH-atpA-atpG-atpD-atpC
  Site: TTGTGATACCGTTCACGA at -147 (score 5.1)
  atpI (SGR_2170): ATP synthase protein I
  atpB (SGR_2169): ATP synthase A chain (EC 3.6.3.14)
  atpE (SGR_2168): ATP synthase C chain (EC 3.6.3.14)
  atpF (SGR_2167): ATP synthase B chain (EC 3.6.3.14)
  atpH (SGR_2166): ATP synthase delta chain (EC 3.6.3.14)
  atpA (SGR_2165): ATP synthase alpha chain (EC 3.6.3.14)
  atpG (SGR_2164): ATP synthase gamma chain (EC 3.6.3.14)
  atpD (SGR_2163): ATP synthase beta chain (EC 3.6.3.14)
  atpC (SGR_2162): ATP synthase epsilon chain (EC 3.6.3.14)
Operon nuoA-nuoB-nuoC-nuoD-nuoE-nuoF-nuoG-nuoH-nuoI-nuoJ-nuoK-nuoL-nuoM-nuoN
  Site: TTGTGAACTGCCTCACAT at -97 (score 5.3)
  nuoA (SGR_2984): NADH ubiquinone oxidoreductase chain A (EC 1.6.5.3)
  nuoB (SGR_2983): NADH-ubiquinone oxidoreductase chain B (EC 1.6.5.3)
  nuoC (SGR_2982): NADH-ubiquinone oxidoreductase chain C (EC 1.6.5.3)
  nuoD (SGR_2981): NADH-ubiquinone oxidoreductase chain D (EC 1.6.5.3)
  nuoE (SGR_2980): NADH-ubiquinone oxidoreductase chain E (EC 1.6.5.3)
  nuoF (SGR_2979): NADH-ubiquinone oxidoreductase chain F (EC 1.6.5.3)
  nuoG (SGR_2978): NADH-ubiquinone oxidoreductase chain G (EC 1.6.5.3)
  nuoH (SGR_2977): NADH-ubiquinone oxidoreductase chain H (EC 1.6.5.3)
  nuoI (SGR_2976): NADH-ubiquinone oxidoreductase chain I (EC 1.6.5.3)
  nuoJ (SGR_2975): NADH-ubiquinone oxidoreductase chain J (EC 1.6.5.3)
  nuoK (SGR_2974): NADH-ubiquinone oxidoreductase chain K (EC 1.6.5.3)
  nuoL (SGR_2973): NADH-ubiquinone oxidoreductase chain L (EC 1.6.5.3)
  nuoM (SGR_2972): NADH-ubiquinone oxidoreductase chain M (EC 1.6.5.3)
  nuoN (SGR_2971): NADH-ubiquinone oxidoreductase chain N (EC 1.6.5.3)
Operon SCO3101-mazG-SGR_4435-cyp16
  Site: TTGTGCACTGATGCACAA at -38 (score 5.3)
  SCO3101 (SGR_4433): Putative lipoprotein
  mazG (SGR_4434): Triphosphate pyrophosphohydrolase MazG
  SGR_4435: Tetratricopeptide TPR_4
  cyp16 (SGR_4436): Putative cytochrome P450 hydroxylase
Operon SCO6168
  Site: TTGTGAAATCTTTCACCT at -108 (score 4.8)
  SCO6168 (SGR_1357): Hypothetical protein SCO6168
Operon cydA-cydB-cydCD
  Site: ATGTGAACGCGTTCACAA at -102 (score 6)
  cydA (SGR_3646): Cytochrome d ubiquinol oxidase subunit I (EC 1.10.3.-)
  cydB (SGR_3645): Cytochrome d ubiquinol oxidase subunit II (EC 1.10.3.-)
  cydCD (SGR_3644): ABC transporter permease CydC / ATP-binding protein CydD
